Moriya2011_CellCycle_FissionYeast (BioModels BIOMD0000000406)

Organism: Schizosaccharomyces pombe
Publication: PMID 22146300
Annotated as: GO:0051726

This model is from the article:
Overexpression limits of fission yeast cell-cycle regulators in vivo and in silico.
Moriya H, Chino A, Kapuy O, Csikász-Nagy A, Novák B. Mol Syst Biol. 2011 Dec 6;7:556. 22146300 ,
Abstract:
Cellular systems are generally robust against fluctuations of intracellular parameters such as gene expression level. However, little is known about expression limits of genes required to halt cellular systems. In this study, using the fission yeast Schizosaccharomyces pombe, we developed a genetic 'tug-of-war' (gTOW) method to assess the overexpression limit of certain genes. Using gTOW, we determined copy number limits for 31 cell-cycle regulators; the limits varied from 1 to >100. Comparison with orthologs of the budding yeast Saccharomyces cerevisiae suggested the presence of a conserved fragile core in the eukaryotic cell cycle. Robustness profiles of networks regulating cytokinesis in both yeasts (septation-initiation network (SIN) and mitotic exit network (MEN)) were quite different, probably reflecting differences in their physiologic functions. Fragility in the regulation of GTPase spg1 was due to dosage imbalance against GTPase-activating protein (GAP) byr4. Using the gTOW data, we modified a mathematical model and successfully reproduced the robustness of the S. pombe cell cycle with the model.

Compartments: default (size 1) GO:0005623

Species
- Vdrum: symbol s4; initial 0; fixed; UniProt P40380 rum1
- Vdcyc: symbol s9; initial 0; fixed; UniProt P25009 puc1
- sa4_degraded: symbol s46; initial 0; fixed
- Srw1: symbol s47; initial 0.00239076; UniProt O13286 srw1
- Slp1A: symbol s48; initial 6.33821e-05; UniProt P78972 slp1
- Puc1: symbol s49; initial 0; UniProt P25009 puc1
- IE: symbol s50; initial 0.00127807
- iIE: symbol s51; initial 0; fixed
- rum1+: symbol s52; initial 0; fixed; UniProt P40380 rum1
- cig2+: symbol s55; initial 0; fixed; UniProt P36630 cig2
- Cdc13: symbol s56; initial 0.0439902; UniProt P10815 cdc13
- cdc13+: symbol s57; initial 0; fixed; UniProt P10815 cdc13
- pCdc13: symbol s60; initial 0.114701; UniProt P10815 cdc13; KEGG C00562
- sa161_degraded: symbol s61; initial 0; fixed
- Cig2p: symbol s63; initial 0; UniProt P36630 cig2; KEGG C00562
- Pyp3: symbol s64; initial 0; UniProt P32587 pyp3
- iSrw1: symbol s65; initial 0; fixed; UniProt O13286 srw1
- iSlp1: symbol s66; initial 0; fixed; UniProt P78972 slp1
- Cig2: symbol s67; initial 0; UniProt P36630 cig2
- iCdc10: symbol s70; initial 0; fixed; UniProt P01129 cdc10
- Cdc10: symbol s71; initial 0; UniProt P01129 cdc10
- Mik1: symbol s72; initial 0; UniProt P30290 mik1
- mik1+: symbol s73; initial 0; fixed; UniProt P30290 mik1
- sa347_degraded: symbol s74; initial 0; fixed
- Cig1: symbol s75; initial 0; UniProt P24865 cig1
- cig1+: symbol s76; initial 0; fixed; UniProt P24865 cig1
- sa353_degraded: symbol s77; initial 0; fixed
- Clp1+: symbol s78; initial 0; fixed; UniProt Q10299 clp1
- iWee1: symbol s79; initial 0; fixed; UniProt P07527 wee1
- Wee1: symbol s80; initial 0; UniProt P07527 wee1
- Clp1: symbol s81; initial 0; UniProt Q10299 clp1
- iCdc25: symbol s82; initial 0; fixed; UniProt P06652 cdc25
- Cdc25: symbol s83; initial 0; UniProt P06652 cdc25
- Cdc18T: symbol s84; initial 0; UniProt P41411 cdc18
- cdc18+: symbol s85; initial 0; fixed; UniProt P41411 cdc18
- sa386_degraded: symbol s88; initial 0; fixed
- preRC: symbol s89; initial 0; fixed; GO:0005656
- postRC: symbol s90; initial 0; GO:0000808
- repldna: symbol s91; initial 0; CHEBI:16991
- irepldna: symbol s92; initial 0; fixed; CHEBI:16991
- sa370_degraded: symbol s93; initial 0; fixed
- sa44_degraded: symbol s94; initial 0; fixed
- Vdc18: symbol s130; initial 0; UniProt P41411 cdc18
- Cdc13p-Rum1: symbol s137; initial 0.0432273; UniProt P10815 cdc13; UniProt P40380 rum1
- Cig2-Rum1: symbol s149; initial 0; UniProt P36630 cig2; UniProt P40380 rum1
- Cig2p-Rum1: symbol s153; initial 0; UniProt P40380 rum1; UniProt P36630 cig2
- UDNA: symbol s157; initial 0; fixed; CHEBI:16991
- Cdc13-Rum1: symbol s161; initial 0.0165018; UniProt P40380 rum1; UniProt P10815 cdc13
- Rum1: symbol s166; initial 0; UniProt P40380 rum1

Reactions
1. re3: iSrw1 => Srw1
   modifier: Slp1A (raises the rate)
   rate = (kasrw + kasrw_dash * s48) * (Srw1T - s47) / (Jasrw + Srw1T - s47)
2. re4: Srw1 => iSrw1
   modifiers: Cdc13 (raises the rate), Puc1, Cig1 (raises the rate), Cig2 (raises the rate)
   rate = (kisrw + kisrw_dash * s67 + kisrw_dash2 * s56 + kisrw_dash3 * Puc1 + kisrw_dash4 * s75) * s47 / (Jisrw + s47)
3. re5: iIE => IE
   modifiers: Cig1 (raises the rate), Cdc13 (raises the rate)
   rate = (kaie * s56 + kaie_dash * s75) * (1 - s50) / (Jaie + 1 - s50)
4. re6: IE => iIE
   rate = kiie * s50 / (Jiie + s50)
5. re7: iSlp1 => Slp1A
   modifier: IE (raises the rate)
   rate = kaslp * s50 * (Slp1T - s48) / (Jaslp + Slp1T - s48)
6. re8: Slp1A => iSlp1
   rate = kislp * s48 / (Jislp + s48)
7. Cdc13_Synthesis (production): cdc13+ => Cdc13
   rate = kscyc
8. Trim_Dissociation_Rum1degradation (dissociation): Cdc13p-Rum1 => pCdc13 + sa161_degraded
   modifier: Vdrum
   rate = Vdrum * s137
9. re15 (dissociation): Cdc13-Rum1 => Rum1 + sa4_degraded
   modifier: Vdcyc
   rate = Vdcyc * s161
10. Trim_Dissociation_Rum1degradation (dissociation): Cdc13-Rum1 => Cdc13 + sa161_degraded
   modifier: Vdrum
   rate = Vdrum * s161
11. re17 (dissociation): Cdc13p-Rum1 => Rum1 + sa4_degraded
   modifier: Vdcyc
   rate = Vdcyc * s137
12. Cdc13_Dephosphorylation (dephosphorylation): Cdc13p-Rum1 => Cdc13-Rum1
   modifiers: Pyp3, Cdc25 (raises the rate)
   rate = (kpyp2 + k25) * s137
13. Cdc13_Synthesis (production): cig2+ => Cig2
   modifier: Cdc10 (raises the rate)
   rate = kscig * Cdc10T + kscig_dash * s71
14. Cdc13_Phosphorylation (phosphorylation): Cig2 => Cig2p
   modifier: Mik1 (raises the rate)
   rate = kmik_dash2 * s72 * s67
15. Cdc13_Dephosphorylation (dephosphorylation): Cig2p => Cig2
   modifiers: Pyp3, Cdc25 (raises the rate), UDNA
   rate = k25 * k255 * s63 + kpyp * s63 / (1 + beta * UDNA)
16. Rum1+Cdc13_association (protein complex formation): Rum1 + Cig2 <=> Cig2-Rum1
   rate = lcp * s67 * s166 - lcm * s149
17. re23 (dissociation): Cig2-Rum1 => Rum1 + sa44_degraded
   modifier: Slp1A (raises the rate)
   rate = (kdcig + kdcig_dash * s48) * s149
18. Rum1+Cdc13_association (protein complex formation): Rum1 + Cig2p <=> Cig2p-Rum1
   rate = lcp * s63 * s166 - lcm * s153
19. re25 (dissociation): Cig2p-Rum1 => Rum1 + sa44_degraded
   modifier: Slp1A (raises the rate)
   rate = (kdcig + kdcig_dash * s48) * s153
20. Cdc13_Dephosphorylation (dephosphorylation): Cig2p-Rum1 => Cig2-Rum1
   modifiers: Pyp3, Cdc25 (raises the rate)
   rate = k25 * k255 * s153 + kpyp * s153 / (1 + beta * UDNA)
21. re28 (degradation): Cig2 => sa44_degraded
   modifier: Slp1A (raises the rate)
   rate = (kdcig + kdcig_dash * s48) * s67
22. re29 (dissociation): Cig2p-Rum1 => Cig2p
   modifier: Vdrum
   rate = Vdrum * s153
23. re30 (dissociation): Cig2-Rum1 => Cig2 + sa161_degraded
   modifier: Vdrum
   rate = Vdrum * s149
24. re31 (degradation): Cig2p => sa44_degraded
   modifier: Slp1A (raises the rate)
   rate = (kdcig + kdcig_dash * s48) * s63
25. re32: Cdc10 => iCdc10
   modifier: Cig2 (raises the rate)
   rate = (kic10 + kic10_dash * s67) * s71 / (Jic10 + s71)
26. re33: iCdc10 => Cdc10
   rate = kac10 * (Cdc10T - s71) / (Jac10 + Cdc10T - s71)
27. re34: mik1+ => Mik1
   modifier: Cdc10 (raises the rate)
   rate = Vamik * Cdc10T + Vamik_dash * s71
28. re35 (degradation): Mik1 => sa347_degraded
   modifiers: Cig2 (raises the rate), Cdc13 (raises the rate), pCdc13 (raises the rate)
   rate = (Vimik + Vimik_dash * s67 + Vimik_dash2 * s56 + Vimik_dash3 * s60) * s72
29. re36: cig1+ => Cig1
   rate = ksci1
30. re37 (degradation): Cig1 => sa353_degraded
   modifiers: Slp1A (raises the rate), Srw1 (raises the rate)
   rate = (kdci1 + kdci1_dash * s48 + kdci1_dash2 * s47) * s75
31. re38: Clp1+ => Clp1
   modifier: Slp1A (raises the rate)
   rate = ksflp + ksflp_dash * s48
32. re39: iWee1 => Wee1
   modifier: Clp1 (raises the rate)
   rate = (Vawee_dash + Vawee_dash2 * s81) * (Wee1T - s80) / (Jawee + Wee1T - s80)
33. re40: Wee1 => iWee1
   modifier: Cdc13 (raises the rate)
   rate = (Viwee_dash + Viwee_dash2 * s56) * s80 / (Jiwee + s80)
34. re41 (degradation): pCdc13 => sa4_degraded
   modifier: Vdcyc
   rate = Vdcyc * s60
35. re42 (degradation): Cdc13 => sa4_degraded
   modifier: Vdcyc
   rate = Vdcyc * s56
36. re43 (phosphorylation): Cdc13-Rum1 => Cdc13p-Rum1
   modifiers: Wee1 (raises the rate), Mik1 (raises the rate)
   rate = (kmik_dash * s72 + kwee) * s161
37. re44 (phosphorylation): Cig2-Rum1 => Cig2p-Rum1
   modifier: Mik1 (raises the rate)
   rate = kmik_dash2 * s72 * s149
38. re45: iCdc25 => Cdc25
   modifier: Cdc13 (raises the rate)
   rate = Va25_dash2 * s56 * (Cdc25T - s83) / (Ja25 + Cdc25T - s83)
39. re46: Cdc25 => iCdc25
   modifiers: Clp1 (raises the rate), UDNA
   rate = (Vi25_dash + Vi25_dash2 * s81 + Vi25 * UDNA) * s83 / (Ji25 + s83)
40. re47: cdc18+ => Cdc18T
   modifier: Cdc10 (raises the rate)
   rate = ksc18 * (Cdc10T - s71 + s71) + ksc18_dash * s71
41. re48 (degradation): Cdc18T => sa386_degraded
   modifier: Vdc18
   rate = Vdc18 * s84
42. re53 (degradation): Clp1 => sa370_degraded
   rate = kdflp * s81
43. re54 (protein complex formation): Cdc13 + Rum1 <=> Cdc13-Rum1
   rate = lp * s56 * s166 - lm * s161
44. re56 (dephosphorylation): pCdc13 => Cdc13
   modifiers: Cdc25 (raises the rate), Pyp3
   rate = (kpyp2 + k25) * s60
45. re57 (phosphorylation): Cdc13 => pCdc13
   modifiers: Wee1 (raises the rate), Mik1 (raises the rate)
   rate = (kmik_dash * s72 + kwee) * s56
46. re58 (protein complex formation): Rum1 + pCdc13 <=> Cdc13p-Rum1
   rate = lp * s60 * s166 - lm * s137
47. re60 (degradation): Rum1 => sa161_degraded
   modifier: Vdrum
   rate = Vdrum * s166
48. re62: rum1+ => Rum1
   rate = ksrum
49. re66: preRC => postRC
   modifiers: Cig2 (raises the rate), Cdc13 (raises the rate), Cig2p
   rate = (kini_dash * s56 + kini_dash2 * s67 + kini_dash3 * s63) * preRC
50. re67: repldna => irepldna
   modifiers: Cig2 (lowers the rate), Cdc13 (lowers the rate), Cig2p
   rate = kori / (1 + ((kipre * s56 + kipre_dash * s67) / Jipre)^n) * s91
51. re68: postRC => repldna
   rate = krepl * s90

Rules and equations
- BB = oriT + s84 + (ko18r + Vdc18) / ko18
- kwee = kwee_dash * Wee1T + (kwee_dash2 - kwee_dash) * s80
- Vdrum = kdrum + kdrumpuc * Puc1 + kdrumci1 * s75 + kdrumcig * s67 + kdrumcig_dash * s63 + kdrumc13 * s56 + kdrumc13_dash * s60
- Vdcyc = kdcyc + kdcycsrw * s47 + kdcycsrw_dash * Srw1T + kdcycslp * s48 + kdcycslp_dash * Slp1T
- Vdc18 = kdc18 + kdc18c13 * s56 + kdc18cig * s67 + kdc18cig_dash * s63
- k25 = k25_dash * Cdc25T + (k25_dash2 - k25_dash) * s83
- chrom = 2 * oriT * s84 / (BB + sqrt(BB^2 - 4 * oriT * s84))
- preRC = (oriT - s90 - s91) * Cdc18 / ((ko18r + Vdc18) / ko18 + Cdc18)
- Cdc18 = s84 - chrom
- UDNA = Rad3 * (k * s84 + k_dash * s90 * Cdc18 / ((ko18r + Vdc18) / ko18 + Cdc18))

Parameters
ksc18_dash (ksc18') = 0.075; ksc18 = 0.005; kdc18 = 0.001; kdc18c13 = 0.45; kdc18cig = 1; kdc18cig_dash (kdc18cig') = 0; krepl = 2; kini_dash = 10; kini_dash2 (kini'') = 10; kini_dash3 (kini''') = 0; ko18 = 100; ko18r = 1
kori = 125; kipre = 1; kipre_dash (kipre') = 1; Jipre = 0.01; n = 4; k = 0.1; k_dash (k') = 10; kscyc = 0.03; kdcyc = 0.018; kdcycsrw = 1; kdcycsrw_dash (kdcycsrw') = 0.0001; kdcycslp = 1
kdcycslp_dash (kdcycslp') = 0.0003; kasrw = 1.25; kasrw_dash (kasrw') = 30; kisrw = 1.5; kisrw_dash (kisrw') = 40; kisrw_dash2 (kisrw'') = 1; kisrw_dash3 (kisrw''') = 4; kisrw_dash4 (kisrw'''') = 4; Jasrw = 0.01; Jisrw = 0.01; kaslp = 1; kislp = 0.2
Jaslp = 0.01; Jislp = 0.01; kaie = 0.0975; kiie = 0.04; Jaie = 0.01; Jiie = 0.01; ksrum = 1; kdrum = 0.4; kdrumpuc = 0.1; kdrumci1 = 1; kdrumcig = 15; kdrumcig_dash = 10
kdrumc13 = 50; kdrumc13_dash (kdrumc13') = 5; lp = 500; lm = 100; kscig_dash (kscig') = 0.04; kdcig = 0.02; kdcig_dash (kdcig') = 1; kac10 = 0.125; kic10 = 0.01; kic10_dash (kic10') = 3; Jac10 = 0.01; Jic10 = 0.01
kwee_dash (kwee') = 0.01; kwee_dash2 (kwee'') = 0.5; Vawee_dash (Vawee') = 0.24; Vawee_dash2 (Vawee'') = 1; Viwee_dash (Viwee') = 0; Viwee_dash2 (Viwee'') = 1; Jawee = 0.04; Jiwee = 0.03; k25_dash (k25') = 0.01; k25_dash2 (k25'') = 1; Va25_dash2 (Va25'') = 1; Vi25_dash2 (Vi25'') = 1
Vi25_dash (Vi25') = 0.24; Vi25 = 0.3; Ja25 = 0.03; Ji25 = 0.03; lcp = 3; lcm = 1; kmik_dash (kmik') = 0.01; kmik_dash2 (kmik'') = 4; Vamik = 0.25; Vimik = 0.75; Vimik_dash (Vimik') = 10; Vimik_dash2 (Vimik'') = 10
Vimik_dash3 (Vimik''') = 0.25; kpyp = 0.6; ksflp = 0.0015; ksflp_dash (ksflp') = 0.015; kdflp = 0.1; ksci1 = 0.0015; kdci1 = 0.1; kdci1_dash (kdci1') = 5; kdci1_dash2 (kdci1'') = 0.2; k255 = 0.1; kpyp2 = 0.01; kscig = 0.002
oriT = 1; kmik = 0; Vamik_dash (Vamik') = 0.75; Rad3 = 1; beta = 10; Puc1 = 1; Srw1T = 1; Slp1T = 1; Cdc10T = 1; Cdc25T = 1; Wee1T = 1; kaie_dash (kaie') = 0.05